Possible Homo sapiens genes, matched automatically to the figure's text: TLR4, XIST, IL6, IL1B
Possible Mus musculus genes, matched automatically to the figure's text: Tlr4, Xist, Il6, Il1b

Caption: The mechanism graph of the regulatory network of miR-16 in human colon mucosal epithelial cell (NCM460). miR-16 targets TLR4 to suppress NF-κB p65 and the downstream XIST, resulting in accelerated cell proliferation and tight junction integrity maintenance and diminished inflammation and apoptosis. XIST, X-inactive specific transcript.
Paper: MicroRNA-16 inhibits the TLR4/NF-κB pathway and maintains tight junction integrity in irritable bowel syndrome with diarrhea. Meijuan Xi, et al. J Biol Chem. 2022 Nov;298(11):102461. PMC9647533, F7
Pathway figure: MicroRNA-16 inhibits the TLR4/NFKB pathway and maintains tight junction integrity in irritable bowel syndrome with diarrhea
